PRKCZ (Homo sapiens): relations recorded in Comparative Toxicogenomics Database
This database curates links between chemicals and genes. Its gene-to-gene pairs are inferred by rule, often only because both genes are linked to the same chemical, so the cited papers may not show a direct effect.

PRKCZ changes the state of AKT1 [PMID 11723139, 11748077, 13678960, 15884057, 15996891, 16236484 and 1 more]; BAX [PMID 15642728, 16679323, 17525161, 17911107, 34587475, 35250564 and 1 more]; NCF1 [PMID 8089108, 8626435, 10559253, 11145703, 11917128, 12056906 and 28 more].
PRKCZ controls expression of CXCL8 [PMID 20920494]; ICAM1 [PMID 20920494].
PRKCZ has its expression controlled by ESR2 [PMID 19059307]; PPARA [PMID 19710929].
PRKCZ is affected by 2,3,7,8-tetrachlorodibenzodioxine [PMID 11007951]; 2-methylcholine [PMID 21179406]; 4,4'-sulfonyldiphenol [PMID 31601247]; 5-fluorouracil [PMID 16584549]; Aflatoxin B2 alpha [PMID 30157460]; Arsenic [PMID 25304211]; CGP 52608 [PMID 28238834]; LY294002 [PMID 12970779, 15735031]; Nicotine [PMID 17525161]; Nor-9-carboxy-delta9-THC [PMID 30521419]; Silver [PMID 21611810]; aflatoxin B1 [PMID 20106945, 22100608, 27153756, 30157460]; benzo[a]pyrene [PMID 27901495, 31255691, 32234424]; benzo[e]pyrene [PMID 30157460]; bisphenol A [PMID 31601247]; butan-1-ol [PMID 15255942]; cadmium atom [PMID 24376830]; cadmium dichloride [PMID 33129824]; caffeine [PMID 35688186]; carbachol [PMID 15255942]; cisplatin [PMID 27392435]; cycloheximide [PMID 11007951]; cyclosporin A [PMID 25562108, 27989131]; diazinon [PMID 22964155]; dibenzo[a,l]pyrene [PMID 31255691].
PRKCZ is affected by disodium selenite [PMID 18175754]; doxorubicin [PMID 29803840]; flame retardant [PMID 15475174]; fulvestrant [PMID 31601247]; lipopolysaccharide [PMID 20920494]; methapyrilene [PMID 30157460]; mitomycin C [PMID 10960761]; nickel atom [PMID 14575637]; paracetamol [PMID 21420995, 33387578]; phenethyl isothiocyanate [PMID 26456889]; phorbol 13-acetate 12-myristate [PMID 15976015, 16532021]; phosphatidic acid [PMID 15255942]; pirinixic acid [PMID 19710929]; raloxifene hydrochloride [PMID 19059307]; selenomethionine [PMID 17222674]; sodium arsenite [PMID 17879257, 34032870, 37682722]; tamoxifen [PMID 19059307]; temozolomide [PMID 31758290]; testosterone [PMID 33359661]; trichostatin A [PMID 14575637]; valproic acid [PMID 17292431, 23527032, 25979313, 29154799].
PRKCZ is in a complex with RORA.